doramectin
Homo sapiens, Comparative Toxicogenomics Database, MeSH C084101

Doramectin results in decreased expression of protein:
- ABCB1 (PMID 20487225)
- SQSTM1 (PMID 35137919)

Doramectin results in decreased expression of mRNA:
- ABCB1 (PMID 20487225)

Doramectin results in increased expression of protein:
- ATG5 (PMID 35137919)

Interactions in context:
- doramectin results in increased expression of and results in increased lipidation of MAP1LC3A protein (PMID 35137919)
- doramectin inhibits the reaction [Chenodeoxycholic Acid promotes the reaction [NCOA2 protein modified form binds to NR1H4 protein]] (PMID 27773686)
- doramectin inhibits the reaction [Chenodeoxycholic Acid results in increased activity of NR1H4 protein] (PMID 25257666)
- doramectin inhibits the reaction [pregna-4,17-diene-3,16-dione results in decreased activity of NR1H4 protein] (PMID 25257666)
- Chloroquine inhibits the reaction [doramectin results in decreased expression of SQSTM1 protein] (PMID 35137919)

Effects on cell and tissue processes:
- Chloroquine inhibits the reaction [doramectin results in increased apoptotic process], in Brain, Cell Line, Tumor (PMID 35137919)
- doramectin results in increased apoptotic process, in Brain, Cell Line, Tumor (PMID 35137919)
- [doramectin results in increased autophagy] which results in increased autophagosome, in Brain, Cell Line, Tumor (PMID 35137919)
- doramectin results in increased autophagy, in Brain, Cell Line, Tumor (PMID 35137919)
- Chloroquine inhibits the reaction [doramectin results in decreased cell population proliferation], in Brain, Cell Line, Tumor (PMID 35137919)
- doramectin results in decreased cell population proliferation, in Brain, Cell Line, Tumor (PMID 35137919)
- Chloroquine inhibits the reaction [doramectin results in decreased cellular metabolic process], in Brain, Cell Line, Tumor (PMID 35137919)
- doramectin results in decreased cellular metabolic process, in Brain, Cell Line, Tumor (PMID 35137919)
- Chloroquine inhibits the reaction [doramectin results in increased DNA catabolic process, endonucleolytic], in Brain, Cell Line, Tumor (PMID 35137919)
- doramectin results in increased DNA catabolic process, endonucleolytic, in Brain, Cell Line, Tumor (PMID 35137919)
- doramectin results in decreased glutathione transferase activity, in Erythrocytes (PMID 30091233)
- doramectin results in increased positive regulation of cell death, in HEK293 Cells (PMID 25257666)
